EC 3.4.21.68: t-Plasminogen activator (BRENDA) (part 8 of 8)
Reaction: Specific cleavage of Arg-/-Val bond in plasminogen to form plasmin

Protein in Bos taurus: bovine [Johnsen 1998]; studied in [Ismail 2006]
Substrates and products in Bos taurus: plasminogen + H2O -> ? [Johnsen 1998]; Val-Leu-Lys-p-nitroanilide + H2O -> p-nitroaniline + ? (i.e. S-2251) [Johnsen 1998]; D-norleucyl-hexahydrotyrosol-lysine-p-nitroanilide + H2O -> D-norleucyl-hexahydrotyrosol-lysine + p-nitroaniline [Ismail 2006]; D-valyl-L-leucyl-L-lysine 4-nitroanilide + H2O -> D-valyl-L-leucyl-L-lysine + 4-nitroaniline [Ismail 2006]
Activators (+) in Bos taurus: fibrinogen (activation induced by) [Johnsen 1998]; cyanogen bromide fibrinogen digest (FIBGN) FIBGN is required for the detection of tPA activity chromogenically [Ismail 2006]
Inhibitors (-) in Bos taurus: epsilon-aminocaproic acid [Johnsen 1998]; plasminogen activator inhibitor PAI-1 [Johnsen 1998]; plasminogen activator inhibitor PAI-2 [Johnsen 1998]
KM in Bos taurus: 0.0001 mM for plasminogen (pH 7.4, 37°C) [Johnsen 1998]; 0.005 mM for plasminogen (pH 7.4, 37°C, absence of fibrinogen) [Johnsen 1998]
kcat in Bos taurus: 0.0025 s-1 for plasminogen (pH 7.4, 37°C, absence of fibrinogen) [Johnsen 1998]
Source tissue in Bos taurus: milk [Ismail 2006]
Molecular weight in Bos taurus: 60000 Da (naked tPA amino acid chain) [Johnsen 1998]; 80000 Da (mass spectroscopy, SDS-PAGE) [Johnsen 1998]
Cloning in Bos taurus: heterologously expressed in the methylotrophic yeast Pichia pastoris GS115 [Johnsen 1998]
Names used in Bos taurus: Tissue-type plasminogen activator [Johnsen 1998]; tPA [Ismail 2006]

Protein in Sus scrofa: studied in [Flight 2006, Davis-Jackson 2006]
Source tissue in Sus scrofa: blood [Flight 2006]
Variants in Sus scrofa: disseminated intravascular coagulation is induced in 27 neonatal pigs (7 to 14 days of age) by intravenous administration of Escherichia coli endotoxin (800 microgram/kg over 30 min). Pigletes are treated with A: supportive care alone, B: antithrombin III (50 microgram/kg bolus, 25 microgram/kg per h continuous infusion) and supportive care, C: recombinant tissue plasminogen activator (R-TPA, 25 mcrogram/kg per h continuous infusion) and supportive care; D: antithrombin III, R-TPA and supportive care. Compared with supportive care alone, combination therapy with antithrombin III and R-TPA results in a significant improvement of survival time, hematocrit, antithrombin III level, macroscopic and microscopic organ involvement. Compared with supportive care alone, R-TPA alone significantly reduces macroscopic organ involvement [Davis-Jackson 2006]
Application in Sus scrofa: medicine (thromboelastography shows the clots formed from procine whole blood to be highly resistant to human tPA-catalyzed lysis, indicating a poor activation of porcine plasminogen by human rtPA. The results suggest caution in using the pig as an experimental model when studying the effects of various agents on fibrolysis) [Flight 2006]; medicine (combining antithrombin III, R-TPA and supportive care is more advantageous in treating the clinical manifestations of disseminated intravascular coagulation in this neonatal pig model than either single modality or supportive care alone) [Davis-Jackson 2006]
Names used in Sus scrofa: rtPA [Flight 2006]; r-tPA [Davis-Jackson 2006]; recombinant tissue plasminogen activator [Davis-Jackson 2006]

Protein in Oryctolagus cuniculus: studied in [Marder 2008, Lapchak 2010]
Substrates and products in Oryctolagus cuniculus: plasminogen + H2O -> plasmin + ? [Marder 2008]
Application in Oryctolagus cuniculus: medicine (in comparison with t-PA, plasmin shows a distinct benefit-to-risk advantage. Plasmin is equally effective as t-PA in thrombolysis and may be superior for treating thrombi in totally-occluded vessels. Whereas t-PA causes bleeding from vascular trauma sites in animals when infused at dosages used for thrombolysis (0.5-1 mg/kg), plasmin exhibits safety at therapeutic dosages. Plasmin can be used at several fold higher concentrations than is needed for thrombolysis, thereby providing a significant safety margin that is not attainable for t-PA) [Marder 2008]; medicine (in the rabbit small clot embolic stroke model, which is a useful translational model and possibly a predictor of treatments that may show efficacy in human clinical trials, in combination with the thrombolytic, tissue plasminogen activator using a standard intravenous dose of 3.3 mg/kg (20% bolus, 80% infused), simvastatin can be safely administered with tissue plasminogen activator to improve clinical scores) [Lapchak 2010]; medicine (tissue plasminogen activator is the first-line treatment for stroke patients) [Lapchak 2010]
Names used in Oryctolagus cuniculus: t-PA [Marder 2008]; Tissue plasminogen activator [Marder 2008, Lapchak 2010]; tPA [Lapchak 2010]

Protein in Mammalia: overview, effect of variable glycosylation [Rudd 1985]; tPA commercial preparation obtained fron Biopool AB [Mikus 1993]
Substrates and products in Mammalia: plasminogen + H2O -> plasmin + ? [Rudd 1985, Mikus 1993]
Inhibitors (-) in Mammalia: Human plasminogen activator inhibitors (PAI-1; PAI-2 (biochemical characterization)) [Mikus 1993]
KM in Mammalia: Km values of different glycoforms of plasminogen by tPA variants [Rudd 1985]
Post-translational modification in Mammalia: glycoprotein (the multimolecular interaction of tRNA with plasminogen and fibrin is modulated by glycosylation) [Rudd 1985]; glycoprotein (the rate of activation of plasminogen is glycosylation dependent) [Rudd 1985]

Protein in Komagataella pastoris: studied in [Lee 2006]
Variants in Komagataella pastoris: N117Q/N184Q (results in a non-glycosylated protein, inhibits endothelial cell proliferation and migration stimulated by bFGF and VEGF, respectively) [Lee 2006]
Molecular weight in Komagataella pastoris: 19950 Da (two-kringle domain mutant N117Q/N184Q, monomer, mass spectroscopy) [Lee 2006]; 20000 Da (two-kringle domain mutant N117Q/N184Q, monomer, SDS-PAGE) [Lee 2006]
Purification in Komagataella pastoris: mutant N117Q/N184Q [Lee 2006]
Application in Komagataella pastoris: medicine (non-glycosylated TK1-2 useful for the treatment of cancer can be efficiently produced in Pichia, with retaining its activity) [Lee 2006]
Names used in Komagataella pastoris: tissue type plasminogen activator [Lee 2006]

Protein in Escherichia coli: studied in [Urano 1992]
Substrates and products in Escherichia coli: plasminogen + H2O -> plasmin + ? [Urano 1992]; Plasminogen-activator-inhibitor 1 + H2O -> ? (treatment with 0.1% SDS, PAI-1 loses its inhibitory activity and is cleaved as a substrate in the reactive centre) [Urano 1992]
Inhibitors (-) in Escherichia coli: Human plasminogen activator inhibitors (after treatment with 0.01% SDS, active PAI-1 is converted to an inactive form that does not form complexes with PA, after treatment with 0.1% SDS, PAI-1 loses its inhibitory activity and is cleaved as a substrate in the reactive centre; PAI-1) [Urano 1992]
Source tissue in Escherichia coli: commercial preparation (Biopool AB, Umea, Sweden) [Urano 1992]

Protein in Desmodus rotundus: studied in [Adibhatla 2008]
Source tissue in Desmodus rotundus: blood (longer (more than 4 h) half-life in bloodstream circulation compared to human tPA (5-10 min)) [Adibhatla 2008]
Application in Desmodus rotundus: medicine (desmoteplase has additional advantages to human tPA, it is not neurotoxic and is unaffected by beta-amyloid. Desmoteplase antagonizes the neurotoxicity induced by vascular tPA possibly by competing with tPA for the low-density lipoprotein receptorrelated protein-1 binding at the BBB and thus preventing tPA access to the brain parenchyma. A phase III clinical trial of desmoteplase is halted since it has failed to demonstrate any beneficial effects in terms of neurological improvements and survival) [Adibhatla 2008]
Names used in Desmodus rotundus: desmoteplase [Adibhatla 2008]; plasminogen activator [Adibhatla 2008]

Protein in Mus musculus C57BL/6: studied in [Ohki 2010, Emmetsberger 2010, Shen 2011]
Natural substrates and products in Mus musculus C57BL/6: ZIP4 physically interacts with tPA, immunohistochemic analysis, overview [Emmetsberger 2010]; plasminogen + H2O -> plasmin + ? [Shen 2011]
Substrates and products in Mus musculus C57BL/6: casein + H2O -> ? [Shen 2011]

Protein in Rattus norvegicus Sprague-Dawley: studied in [Zhang 2010, Kim 2011]
Natural substrates and products in Rattus norvegicus Sprague-Dawley: plasminogen + H2O -> plasmin + ? [Zhang 2010]
Substrates and products in Rattus norvegicus Sprague-Dawley: casein + H2O -> ? (endogenous TPA activities in the ipsilateral ischemic hemisphere are measured using casein-zymography) [Zhang 2010]; casein + H2O -> ? (casein zymography assay) [Kim 2011]

Protein in Mus musculus C57/BL6J: studied in [Sashindranath 2011]
Natural substrates and products in Mus musculus C57/BL6J: plasminogen + H2O -> plasmin + ? [Sashindranath 2011]
Substrates and products in Mus musculus C57/BL6J: the amidolytic assay can be adapted to accurately detect changes in net tPA activity in mouse brain tissues, examination of differences in net tPA activity in the cerebral cortex, sub-cortical structures and cerebellum in wild-type and tPA knockout mice, and in transgenic T4 mice selectively overexpressing tPA in neurons, overview [Sashindranath 2011]; plasminogen + H2O -> plasmin + ? (in situ zymography assay) [Sashindranath 2011]

Protein in Canis lupus familiaris: studied in [Gurewich 2006]
Application in Canis lupus familiaris: medicine (dogs with femoral artery thrombosis are given either M5, a single site mutant of prourkinase or tPA by i.v. infusion. Thrombolysis is comparably effective by both activators. Blood loss is 10-fold higher with t-PA than with M5 and occurred at more multiple sites. This effect is postulated to be related to differences in the mechanism of plasminogen activation by t-PA and M5 in which the latter is promoted by degraded rather than intact (hemostatic) fibrin) [Gurewich 2006]
Names used in Canis lupus familiaris: tPA [Gurewich 2006]

Protein in Mus musculus Swiss: studied in [Macrez 2010]
Natural substrates and products in Mus musculus Swiss: N-methyl-D-aspartate receptor NR1 subunit + H2O -> ? [Macrez 2010]

Protein in Mus musculus CD-1: Plat (P11214) [Garcia-Vazquez 2019]
Natural substrates and products in Mus musculus CD-1: plasminogen + H2O -> plasmin + ? [Garcia-Vazquez 2019]

Protein in Mus musculus C57/BL6: studied in [Correa 2011]

Protein in no activity in Cucumis melo: cv. Geumssaragi-euncheon, hairy roots [Kang 2011]

References:
[Rudd 1985] Rudd, P.M.; Woods, R.J.; Wormald, M.R.; Opdenakker, G.; Downing, A.K.; Campbell, I.D.; Dwek, R.A. The effects of variable glycosylation on the functional activities of ribonuclease, plasminogen and tissue plasminogen activator (1985), Biochim. Biophys. Acta, 1248, 1-10.
[Urano 1992] Urano, T.; Strandberg, L.; Johansson, L.B.A.; Ny, T. A substrate-like form of plasminogen-activator-inhibitor type 1. Conversions between different forms by sodium dodecyl sulphate (1992), Eur. J. Biochem., 209, 985-992.
[Mikus 1993] Mikus, P.; Urano, T.; Liljeström, P.; Ny, T. Plasminogen-activator inhibitor type 2 (PAI-2) is a spontaneously polymerising SERPIN. Biochemical characterisation of the recombinant intracellular and extracellular forms (1993), Eur. J. Biochem., 218, 1071-1082.
[Johnsen 1998] Johnsen, L.B.; Ravn, P.; Berglund, L.; Petersen, T.E.; Rasmussen, L.K.; Heegaard, C.W.; Rasmussen, J.T.; Benfeldt, C.; Fedosov, S.N. A refined kinetic analysis of plasminogen activation by recombinant bovine tissue-type plasminogen activator indicates two interconvertible activator forms (1998), Biochemistry, 37, 12631-12639.
[Lee 2006] Lee, S.B.; Oh, H.K.; Kim, H.K.; Joe, Y.A. Expression of the non-glycosylated kringle domain of tissue type plasminogen activator in Pichia and its anti-endothelial cell activity (2006), Protein Expr. Purif., 50, 1-8.
[Flight 2006] Flight, S.M.; Masci, P.P.; Lavin, M.F.; Gaffney, P.J. Resistance of porcine blood clots to lysis relates to poor activation of porcine plasminogen by tissue plasminogen activator (2006), Blood Coagul. Fibrinolysis, 17, 417-420.
[Ismail 2006] Ismail, B.; Choi, L.H.; Were, L.M.; Nielsen, S.S. Activity and nature of plasminogen activators associated with the casein micelle (2006), J. Dairy Sci., 89, 3285-3295.
[Gurewich 2006] Gurewich, V.; Pannell, R.; Simmons-Byrd, A.; Sarmientos, P.; Liu, J.N.; Badylak, S.F. Thrombolysis vs. bleeding from hemostatic sites by a prourokinase mutant compared with tissue plasminogen activator (2006), J. Thromb. Haemost., 4, 1559-1565.
[Davis-Jackson 2006] Davis-Jackson, R.; Correa, H.; Horswell, R.; Sadowska-Krowicka, H.; McDonough, K.; Debata, C.; Gardner, R.; Penn, D. Antithrombin III (AT) and recombinant tissue plasminogen activator (R-TPA) used singly and in combination versus supportive care for treatment of endotoxin-induced disseminated intravascular coagulation (DIC) in the neonatal pig (2006), Thromb. J., 4, 7.
[Adibhatla 2008] Adibhatla, R.M.; Hatcher, J.F. Tissue plasminogen activator (tPA) and matrix metalloproteinases in the pathogenesis of stroke: therapeutic strategies (2008), CNS Neurol. Disord. Drug Targets, 7, 243-253.
[Marder 2008] Marder, V.J. Pre-clinical studies of plasmin: superior benefit-to-risk ratio of plasmin compared to tissue plasminogen activator (2008), Thromb. Res., 122 Suppl 3, S9-S15.
[Lapchak 2010] Lapchak, P.A.; Han, M.K. Simvastatin improves clinical scores in a rabbit multiple infarct ischemic stroke model: synergism with a ROCK inhibitor, but not the thrombolytic tissue plasminogen activator (2010), Brain Res., 1344, 217-225.
[Ohki 2010] Ohki, M.; Ohki, Y.; Ishihara, M.; Nishida, C.; Tashiro, Y.; Akiyama, H.; Komiyama, H.; Lund, L.R.; Nitta, A.; Yamada, K.; Zhu, Z.; Ogawa, H.; Yagita, H.; Okumura, K.; Nakauchi, H.; Werb, Z.; Heissig, B.; Hattori, K. Tissue type plasminogen activator regulates myeloid-cell dependent neoangiogenesis during tissue regeneration (2010), Blood, 115, 4302-4312.
[Zhang 2010] Zhang, H.; Bi, F.; Xiao, C.; Liu, J.; Wang, Z.; Liu, J.N.; Zhang, J. The Kringle-2 domain of tissue plasminogen activator significantly reduces mortality and brain infarction in middle cerebral artery occlusion rats (2010), Int. J. Mol. Med., 26, 225-230.
[Correa 2011] Correa, F.; Gauberti, M.; Parcq, J.; Macrez, R.; Hommet, Y.; Obiang, P.; Hernangomez, M.; Montagne, A.; Liot, G.; Guaza, C.; Maubert, E.; Ali, C.; Vivien, D.; Docagne, F. Tissue plasminogen activator prevents white matter damage following stroke (2011), J. Exp. Med., 208, 1229-1242.
[Emmetsberger 2010] Emmetsberger, J.; Mirrione, M.M.; Zhou, C.; Fernandez-Monreal, M.; Siddiq, M.M.; Ji, K.; Tsirka, S.E. Tissue plasminogen activator alters intracellular sequestration of zinc through interaction with the transporter ZIP4 (2010), J. Neurosci., 30, 6538-6547.
[Sashindranath 2011] Sashindranath, M.; Samson, A.L.; Downes, C.E.; Crack, P.J.; Lawrence, A.J.; Li, Q.X.; Ng, A.Q.; Jones, N.C.; Farrugia, J.J.; Abdella, E.; Vassalli, J.D.; Madani, R.; Medcalf, R.L. Compartment- and context-specific changes in tissue-type plasminogen activator (tPA) activity following brain injury and pharmacological stimulation (2011), Lab. Invest., 91, 1079-1091.
[Kim 2011] Kim, J.W.; Lee, S.H.; Ko, H.M.; Kwon, K.J.; Cho, K.S.; Choi, C.S.; Park, J.H.; Kim, H.Y.; Lee, J.; Han, S.H.; Ignarro, L.J.; Cheong, J.H.; Kim, W.K.; Shin, C.Y. Biphasic regulation of tissue plasminogen activator activity in ischemic rat brain and in cultured neural cells: Essential role of astrocyte-derived plasminogen activator inhibitor-1 (2011), Neurochem. Int., 58, 423-433.
[Kang 2011] Kang, S.; Ajjappala, H.; Seo, H.; Sim, J.; Yoon, S.; Koo, B.; Kim, Y.; Lee, S.; Hahn, B. Expression of the human tissue-plasminogen activator in hairy roots of oriental melon (Cucumis melo) (2011), Plant Mol. Biol. Rep., 29, 919-926.
[Macrez 2010] Macrez, R.; Bezin, L.; Le Mauff, B.; Ali, C.; Vivien, D. Functional occurrence of the interaction of tissue plasminogen activator with the NR1 subunit of N-methyl-D-aspartate receptors during stroke (2010), Stroke, 41, 2950-2955.
[Shen 2011] Shen, L.H.; Xin, H.; Li, Y.; Zhang, R.L.; Cui, Y.; Zhang, L.; Lu, M.; Zhang, Z.G.; Chopp, M. Endogenous tissue plasminogen activator mediates bone marrow stromal cell-induced neurite remodeling after stroke in mice (2011), Stroke, 42, 459-464.
[Garcia-Vazquez 2019] Garcia-Vazquez, F.A.; Soriano-Ubeda, C.; Laguna-Barraza, R.; Izquierdo-Rico, M.J.; Navarrete, F.A.; Visconti, P.E.; Gutierrez-Adan, A.; Coy, P. Tissue plasminogen activator (tPA) of paternal origin is necessary for the success of in vitro but not of in vivo fertilisation in the mouse (2019), Reprod. Fertil. Dev., 31, 433-442 .